ZFTA: pathway-derived functional interactions
Reactome functional interaction network. Organism: Homo sapiens.

ZFTA is acted on by [expression control] ZBTB7A.